# C43H6.7, Protein C43H6.7 (Caenorhabditis elegans)

Lipid-related gene in the LIPID MAPS Proteome Database (LMP008785). Gene ID 183426. UniProt Q18585.

Synonyms: CELE_C43H6.7
EC Number: 2.3.1.225 ;
Catalytic Activity: Palmitoyl-CoA + [protein]-L-cysteine = [protein]-S-palmitoyl-L-cysteine + CoA
Catalytic Activity: Palmitoyl-CoA + [protein]-L-cysteine = [protein]-S-palmitoyl-L-cysteine + CoA. {ECO:0000256 RuleBase:RU079119}.
Similarity: Belongs to the DHHC palmitoyltransferase family
Similarity: Belongs to the DHHC palmitoyltransferase family. {ECO:0000256 RuleBase:RU079119}.
Similarity: Contains 1 DHHC-type zinc finger
Similarity: Contains 1 DHHC-type zinc finger. {ECO:0000256 RuleBase:RU079119}.
Similarity: Contains DHHC-type zinc finger
Similarity: Contains DHHC-type zinc finger. {ECO:0000256 SAAS:SAAS00117289}.
GO function: protein-cysteine S-palmitoyltransferase activity (IEA); zinc ion binding (IEA)
GO component: integral component of membrane (IEA)
Domains: Zinc finger, DHHC-type, palmitoyltransferase